Chloroalkane and chloroalkene degradation in Corynebacterium striatum
Subsystem of iCstr1116FB23 (BioModels MODEL2304270004), a genome-scale metabolic model of Corynebacterium striatum. It holds 1 reaction and 2 genes.

reaction | equation | compartment | EC | gene rule | PMID
ALDD1: Aldehyde dehydrogenase  formaldehyde  NAD | Formaldehyde + H2O + NAD+ => Formate + 2 H+ + NADH | default | 1.2.1.46 | I6I73_06405 or I6I73_02120 | -

Genes: I6I73_06405, I6I73_02120